Organism: Homo sapiens
Source: LOCATE, location

Members (3597):
A1CF, AAGAB, AASDHPPT, AATF, AATK, ABCC1, ABCE1, ABCG1, ABHD14A, ABHD14B, ABI2, ABI3, ABL1, ABL2, ABLIM1, ABLIM2, ABLIM3, ABR, ABTB1, ACAA1, ACACA, ACAT2, ACIN1, ACLY, ACO1, ACOT1, ACOT11, ACOT12, ACOT7, ACOT8, ACOX1, ACP1, ACSBG1, ACSS2, ACTA1, ACTA2, ACTB, ACTC1, ACTG1, ACTG2, ACTL6A, ACTN1, ACTN2, ACTN4, ACTR1A, ACTR1B, ACTR2, ACTRT2, ACY1, ACYP1
ACYP2, ADAMTS13, ADAP1, ADAP2, ADAR, ADCY2, ADCY4, ADCY5, ADCY6, ADGRB1, ADH1A, ADH1B, ADH4, ADH5, ADH6, ADH7, ADI1, ADIG, ADK, ADORA1, ADORA2A, ADORA3, ADPGK, ADPRH, ADPRS, ADRM1, ADSL, ADSS1, ADSS2, AEBP1, AFAP1, AFDN, AFG2A, AFMID, AFP, AFTPH, AGAP1, AGAP3, AGBL2, AGBL3, AGBL5, AGFG1, AGGF1, AGL, AGO1, AGO2, AGO3, AGO4, AGPAT3, AGTPBP1
AHCTF1, AHI1, AHR, AHSA1, AICDA, AIF1, AIFM1, AIFM2, AIFM3, AIM2, AIMP1, AIMP2, AIP, AIPL1, AIRE, AJUBA, AK1, AK2, AK5, AKAP1, AKAP10, AKAP11, AKAP12, AKAP13, AKAP14, AKAP3, AKAP7, AKAP8, AKAP8L, AKAP9, AKR1A1, AKR1B1, AKR1C1, AKR1C3, AKR1C4, AKR1C8, AKR1D1, AKR1E2, AKR7A2, AKR7A3, AKT1, AKT1S1, AKT2, AKT3, ALAD, ALAS1, ALCAM, ALDH1A1, ALDH1A3, ALDH1L1
ALDH2, ALDH3A1, ALDH3A2, ALDH9A1, ALDOA, ALDOB, ALKBH3, ALMS1, ALOX12, ALOX12B, ALOX15, ALOX15B, ALOX5, ALOX5AP, ALPI, ALPL, ALS2CL, ALYREF, AMACR, AMBN, AMD1, AMH, AMIGO2, AMPD1, AMPD3, ANAPC11, ANK1, ANK3, ANKFY1, ANKHD1, ANKMY1, ANKRA2, ANKRD1, ANKRD2, ANKRD23, ANKRD27, ANKRD37, ANKS1A, ANKS1B, ANP32A, ANP32E, ANPEP, ANXA1, ANXA11, ANXA2, ANXA3, ANXA4, ANXA5, ANXA6, ANXA7
ANXA9, AOPEP, AOX1, AP1G1, AP1G2, AP1M1, AP1M2, AP1S1, AP1S2, AP1S3, AP2A1, AP2A2, AP2S1, AP3B1, AP3B2, AP3D1, AP3S1, AP3S2, APAF1, APBA2, APBA3, APBB1, APBB1IP, APBB2, APBB3, APC, APC2, APEH, APEX1, API5, APIP, APLF, APLP1, APOA1, APOBEC1, APOBEC3A, APOBEC3G, APOE, APOL2, APOL3, APOL5, APOL6, APP, APPBP2, APRT, AQP2, AR, ARAF, ARAP3, ARC
ARCN1, ARF1, ARF4, ARF5, ARF6, ARFGAP1, ARFGAP3, ARFGEF2, ARFIP1, ARFIP2, ARG1, ARHGAP10, ARHGAP12, ARHGAP17, ARHGAP26, ARHGAP33, ARHGAP35, ARHGAP36, ARHGAP4, ARHGAP5, ARHGAP8, ARHGDIB, ARHGDIG, ARHGEF1, ARHGEF10L, ARHGEF11, ARHGEF12, ARHGEF2, ARHGEF3, ARHGEF4, ARHGEF6, ARHGEF7, ARID1A, ARID4B, ARIH1, ARL13B, ARL2BP, ARL3, ARL6, ARL6IP1, ARL6IP5, ARMC2, ARPC1A, ARPC3, ARPP19, ARPP21, ARR3, ARRB1, ARRB2, AS3MT
ASAP1, ASAP2, ASB1, ASB2, ASB6, ASB8, ASCC1, ASCC3, ASCL1, ASF1B, ASIC3, ASNS, ASPM, ASPSCR1, ASZ1, ATE1, ATF4, ATF5, ATF6B, ATG10, ATG12, ATG16L1, ATG3, ATG4A, ATG4B, ATG4D, ATG5, ATG7, ATM, ATN1, ATP1A1, ATP2A2, ATP4A, ATP4B, ATP6V0A4, ATP6V1E1, ATP7A, ATP7B, ATXN1, ATXN10, ATXN2, ATXN3, ATXN7, AUP1, AURKA, AXIN1, AXIN2, AZI2, AZU1, B3GALT6
BAALC, BAAT, BABAM1, BABAM2, BACE2, BACH1, BAD, BAG1, BAG3, BAG4, BAG6, BAIAP2, BAIAP3, BANF1, BANF2, BARD1, BASP1, BAX, BBOX1, BBS1, BBS2, BBS5, BCAR1, BCAS1, BCAS4, BCAT1, BCAT2, BCL11A, BCL2, BCL2A1, BCL2L1, BCL2L11, BCL2L14, BCL2L15, BCL2L2, BCL7A, BCL7C, BCLAF1, BCO2, BCOR, BCR, BDH2, BECN1, BEGAIN, BEX3, BEX4, BFSP1, BFSP2, BHMT, BICD2
BID, BIK, BIN1, BIN2, BIRC2, BIRC3, BIRC5, BIRC6, BIRC7, BIRC8, BLMH, BLNK, BLOC1S3, BLOC1S4, BLTP3B, BLVRA, BLVRB, BMAL1, BMAL2, BMF, BMP1, BMP5, BMP6, BMX, BNC1, BNIP2, BNIP3L, BNIPL, BOLL, BPIFB4, BPTF, BPY2, BRAF, BRAP, BRCA1, BRCC3, BRD1, BRD2, BRINP1, BRSK1, BRSK2, BRWD1, BSPRY, BTBD1, BTBD19, BTBD2, BTG3, BTRC, BUB1B, BUB3
BYSL, C1D, C1QBP, C1QTNF6, C1QTNF7, C1QTNF8, C1QTNF9, C1QTNF9B, C3orf20, C6orf62, CA1, CA10, CA13, CA2, CA3, CA6, CA7, CA8, CAB39, CABIN1, CABLES1, CABP1, CABYR, CACNA1B, CACNB1, CACNB2, CACNB3, CACNB4, CACYBP, CADPS, CADPS2, CALB1, CALB2, CALCOCO1, CALCOCO2, CALD1, CALM1, CALM2, CALM3, CALML3, CALML6, CALR, CALY, CAMK1, CAMK1D, CAMK2A, CAMK2B, CAMK2D, CAMK2G, CAMK4
CAMKK1, CAMKK2, CAMKV, CAMLG, CAMTA1, CAP1, CAPG, CAPN1, CAPN10, CAPN11, CAPN13, CAPN2, CAPN3, CAPN5, CAPRIN1, CAPRIN2, CAPS, CAPSL, CAPZA1, CARD10, CARD11, CARD14, CARD19, CARD6, CARD8, CARD9, CARHSP1, CARS1, CASC3, CASK, CASKIN1, CASP1, CASP10, CASP14, CASP2, CASP3, CASP4, CASP6, CASP7, CASP8, CASP8AP2, CASP9, CAST, CAT, CATSPER3, CAV1, CAV2, CAV3, CAVIN2, CBFA2T3
CBFB, CBL, CBLB, CBR1, CBS, CBY1, CC2D1A, CCAR1, CCAR2, CCDC18, CCDC184, CCDC6, CCDC9, CCDC91, CCHCR1, CCIN, CCL1, CCL11, CCL20, CCL27, CCM2, CCN5, CCNA1, CCNA2, CCNB1, CCNB2, CCND1, CCND2, CCND3, CCNG2, CCNL1, CCNQ, CCS, CCT2, CCT3, CCT4, CCT5, CCT6A, CCT6B, CCT7, CCT8, CD14, CD274, CD2AP, CD2BP2, CD37, CD3E, CD40, CD44, CD58
CD59, CD63, CD79B, CDA, CDC123, CDC16, CDC20, CDC23, CDC25A, CDC25B, CDC25C, CDC27, CDC34, CDC37, CDC37L1, CDC42, CDC42BPB, CDC42BPG, CDC42EP1, CDC42EP2, CDC42EP3, CDC42SE1, CDC45, CDC5L, CDC6, CDC7, CDCA3, CDCA4, CDCP1, CDH4, CDK1, CDK11A, CDK11B, CDK14, CDK16, CDK19, CDK2, CDK2AP1, CDK4, CDK5, CDK5RAP2, CDK6, CDK7, CDK9, CDKL1, CDKL2, CDKL3, CDKN1A, CDKN1B, CDKN2B
CDKN2C, CDKN2D, CDKN3, CDR2, CEACAM6, CEBPB, CELF1, CELF2, CELF4, CEMIP, CENPM, CENPU, CEP20, CEP250, CEP57, CEP97, CERK, CERT1, CETN2, CFAP263, CFAP43, CFAP52, CFAP91, CFL1, CFL2, CHAF1B, CHAT, CHD1, CHEK2, CHERP, CHIA, CHKA, CHM, CHML, CHMP2A, CHMP2B, CHMP3, CHMP4A, CHMP4BP1, CHN1, CHN2, CHODL, CHP1, CHUK, CIAO1, CIAPIN1, CIDEB, CIDEC, CIMAP1A, CIP2A
CIT, CITED2, CITED4, CIZ1, CKB, CKM, CLASP1, CLASP2, CLC, CLDN14, CLEC11A, CLIC2, CLIC4, CLIC5, CLINT1, CLIP1, CLIP2, CLK1, CLK2, CLMN, CLN3, CLOCK, CLTA, CLTB, CLTC, CLUH, CMAS, CMC4, CNBP, CNDP1, CNDP2, CNKSR1, CNKSR2, CNMD, CNN2, CNN3, CNOT2, CNOT4, CNOT6, CNOT7, CNOT8, CNP, CNTN1, CNTRL, COA4, COG1, COG4, COG5, COG6, COG7
COL18A1, COLEC10, COLEC12, COMMD4, COMT, COP1, COPA, COPE, COPG1, COPG2, COPS2, COPS3, COPS5, COPS6, COPS7B, COPS8, COQ5, CORO1A, CORO1C, CORO2B, COX4I1, COX4I2, COX7A2, CPAP, CPB1, CPD, CPEB1, CPEB2, CPNE1, CPNE3, CPNE4, CPNE5, CPNE6, CPO, CPSF2, CRABP1, CRABP2, CRCP, CREB3, CREB3L1, CREB3L3, CRH, CRIP1, CRIP2, CRIPT, CRK, CRKL, CRMP1, CRNKL1, CRTAP
CRTC1, CRTC2, CRY1, CRY2, CRYAB, CRYBB1, CRYM, CSDC2, CSDE1, CSE1L, CSK, CSNK1A1, CSNK1A1L, CSNK1D, CSNK1E, CSNK1G3, CSNK2A1, CSNK2B, CSRP1, CSRP3, CST1, CSTA, CSTB, CSTF2T, CSTF3, CSTPP1, CTAG1B, CTBP1, CTBP2, CTCFL, CTDSPL, CTH, CTLA4, CTNNA1, CTNNA2, CTNNAL1, CTNNB1, CTNNBIP1, CTNND1, CTPS1, CTSB, CTSE, CTSG, CTSS, CTTN, CUL1, CUL2, CUL4A, CUL5, CUL9
CXADR, CXCL11, CXCR4, CXXC4, CYB5A, CYB5R4, CYCS, CYFIP1, CYFIP2, CYGB, CYLC2, CYP19A1, CYRIA, CYTH1, CYTH2, CYTH3, DAAM1, DAB1, DAB2, DACH1, DACT1, DALRD3, DAP, DAP3, DAPK1, DAPK2, DAPK3, DAPP1, DARS1, DAXX, DAZ1, DAZ2, DAZ3, DAZ4, DAZAP1, DAZL, DBI, DBN1, DBNDD2, DBNL, DCAF6, DCAF7, DCANP1, DCK, DCLK1, DCLRE1C, DCP1B, DCP2, DCPS, DCTN1
DCTN2, DCTN3, DCX, DDAH1, DDAH2, DDB1, DDC, DDHD2, DDIT3, DDIT4, DDN, DDT, DDX19B, DDX20, DDX3X, DDX4, DDX43, DDX47, DDX56, DDX59, DDX6, DEAF1, DEDD, DEDD2, DEFA1B, DEFB1, DEFB126, DEFB4A, DEPTOR, DFFA, DFFB, DGCR8, DGKA, DGKB, DGKD, DGKG, DGKH, DGKI, DGKQ, DGKZ, DGUOK, DHFR, DHRS2, DIABLO, DIAPH1, DIAPH2, DICER1, DIDO1, DISC1, DIXDC1
DKK3, DLC1, DLEC1, DLG3, DLGAP5, DLK1, DLL1, DLX5, DMD, DMPK, DMTN, DNAAF4, DNAH3, DNAH5, DNAI1, DNAI7, DNAJA1, DNAJA3, DNAJB2, DNAJB5, DNAJB6, DNAJC3, DNAJC6, DNAJC7, DNASE1L1, DNASE1L2, DNM1L, DNM2, DNM3, DNMT3A, DNMT3L, DNPEP, DNPH1, DOCK1, DOCK2, DOCK3, DOCK8, DOK1, DPH1, DPH3, DPP10, DPP7, DPP8, DPP9, DPPA3, DPYD, DPYSL2, DPYSL3, DPYSL4, DRC3
DRC7, DRG1, DSCR8, DSP, DST, DTD1, DTD2, DTL, DTNA, DTNB, DTNBP1, DTX1, DTX2, DTX3, DUOX2, DUSP10, DUSP13A, DUSP13B, DUSP14, DUSP15, DUSP16, DUSP18, DUSP3, DUSP6, DUSP7, DUT, DVL1, DVL1P1, DVL2, DVL3, DYNC1H1, DYNC1I1, DYNC1I2, DYNC1LI1, DYNC1LI2, DYNC2H1, DYNC2LI1, DYNLL1, DYRK1A, DYRK1B, DYRK2, DYRK3, DZIP1, E2F1, E2F4, E2F5, EBP, ECPAS, ECSIT, ECT2
EDARADD, EDC4, EDF1, EEA1, EED, EEF1A2, EEF1AKMT3, EEF1B2, EEF1E1, EEF1G, EEF2, EEF2K, EEFSEC, EFS, EGFR, EGLN1, EGLN3, EHMT2, EID2, EIF1AX, EIF2A, EIF2AK1, EIF2B1, EIF2B2, EIF2B3, EIF2B4, EIF2B5, EIF2S1, EIF2S2, EIF2S3, EIF3A, EIF3C, EIF3D, EIF3F, EIF3G, EIF3H, EIF3J, EIF3L, EIF4A1, EIF4E, EIF4EBP1, EIF4EBP3, EIF4ENIF1, EIF4G1, EIF4H, EIF5, EIF5A, EIF5B, EIF6, ELANE
ELAVL1, ELAVL2, ELF1, ELF5, ELK3, ELMO1, ELMO2, ELMO3, ELP3, ELP4, EMD, EML1, EML2, EML4, EMSY, ENAH, ENDOU, ENO1, ENO2, ENO3, ENOX2, ENSA, EOLA1, EPB41, EPB41L1, EPB41L2, EPB41L4A, EPB41L4B, EPB42, EPHX2, EPM2A, EPN1, EPN2, EPRS1, EPS15, EPS8, EPX, ERBB4, ERBIN, ERC1, ERC2, ERGIC2, ERLIN1, ERLIN2, ERRFI1, ESM1, ESPL1, ESR1, ESR2, ETHE1
ETNK1, ETS1, ETV2, EVL, EWSR1, EXOC1, EXOC4, EXOC5, EXOC6, EXOC7, EXOC8, EXOSC1, EXOSC2, EXOSC3, EXOSC4, EXOSC5, EXOSC9, EXTL3, EYA1, EYA2, EYA3, EYA4, EZR, FABP2, FABP3, FABP4, FABP5, FABP7, FADD, FAF1, FAH, FAIM2, FAM107B, FAM135A, FAM136A, FAM184A, FAM9B, FAM9C, FANCC, FANCF, FANCG, FAS, FASN, FBF1, FBP1, FBXL16, FBXL18, FBXL2, FBXL4, FBXL5
FBXL7, FBXO2, FBXO21, FBXO3, FBXO30, FBXO31, FBXO38, FBXO5, FBXO7, FBXW11, FBXW2, FBXW7, FCHO2, FECH, FES, FEZ1, FGD1, FGF1, FGF8, FGFBP1, FGFBP2, FGFR1, FGFR2, FGFR3, FGFRL1, FGL1, FGR, FH, FHIP1B, FHL1, FHL2, FHL3, FHL5, FILIP1, FKBP1A, FKBP1B, FKBP3, FKBP4, FKBP5, FKBP8, FKTN, FLCN, FMN1, FN3KRP, FNBP1, FNDC4, FNDC5, FNTA, FNTB, FOLH1
FOLR1, FOXJ2, FOXM1, FOXO1, FOXO4, FOXP1, FPGS, FPGT, FRAT1, FRAT2, FRK, FRMD5, FRMPD4, FSCB, FSCN1, FSCN2, FTCD, FUBP1, FUS, FUT4, FXN, FXR1, FXR2, FXYD2, FXYD3, FYB1, FYN, FZD3, FZD9, FZR1, G3BP1, G3BP2, G6PC1, G6PD, GAB2, GABARAP, GABARAPL1, GABARAPL2, GABPA, GAD1, GAK, GALK2, GALM, GANC, GAP43, GAR1, GARS1, GAS2L1, GAS7, GAS8
GATM, GBA3, GBF1, GBP1, GBP2, GBP3, GBP4, GC, GCC2, GCK, GCLC, GCSAM, GDA, GDI2, GDPGP1, GEM, GEMIN2, GEMIN4, GEMIN5, GEMIN6, GEMIN7, GET3, GFER, GFPT2, GFRA1, GGA3, GGPS1, GGT1, GHRHR, GHRL, GIMAP5, GINS2, GINS4, GIPC1, GIT1, GJB1, GK, GK2, GLE1, GLI2, GLI3, GLIS2, GLMN, GLOD4, GLRX2, GLT8D2, GLTP, GMDS, GMEB1, GMEB2
GMFB, GMPR2, GMPS, GNA11, GNAI1, GNAI2, GNAI3, GNAO1, GNAQ, GNAS, GNAT2, GNAZ, GNB3, GNB5, GNE, GNG12, GNG13, GNG7, GNGT2, GOLGA3, GOLGA4, GOLGA7, GOLPH3, GOPC, GORAB, GOT1, GP2, GP5, GPBAR1, GPBP1, GPM6B, GPN3, GPR143, GPRASP1, GPRASP2, GPS1, GPSM1, GPSM2, GPT, GPT2, GRAP, GRAP2, GRB10, GRB14, GRB2, GRB7, GRHPR, GRIA1, GRIA3, GRID2
GRIK1, GRIN2D, GRIPAP1, GRK1, GRK2, GRK3, GRK5, GRK6, GRN, GRSF1, GSDMA, GSN, GSPT1, GSPT2, GSR, GSTA2, GSTA3, GSTA5, GSTK1, GSTM1, GSTM2, GSTM3, GSTM4, GSTM5, GSTO1, GSTT1, GSTT2, GSTT2B, GSTZ1, GTF2H2, GTF2I, GTF2IRD1, GTF2IRD2, GTF2IRD2B, GTPBP1, GTPBP2, GTSE1, GUCY1B1, GUCY1B2, GUK1, GYS2, GZF1, GZMA, GZMB, H1-0, H1-6, H6PD, HAAO, HABP4, HADH
HAGH, HAL, HAO2, HAP1, HARS2, HAT1, HAUS1, HAUS6, HAUS7, HAX1, HBD, HBE1, HCFC1, HCFC1R1, HCK, HDAC10, HDAC3, HDAC4, HDAC5, HDAC6, HDAC7, HDAC9, HDC, HDGF, HDHD2, HEBP1, HEBP2, HECW1, HEPN1, HERC1, HERC3, HERC4, HERC6, HEXIM1, HFE, HHATL, HIF1A, HINT1, HIPK2, HIVEP3, HK1, HLCS, HMBS, HMGA1, HMGB1, HMGB2, HMGCS1, HMGN2, HMMR, HNMT
HNRNPA1, HNRNPA1L3, HNRNPA2B1, HNRNPC, HNRNPD, HNRNPDL, HNRNPF, HNRNPH1, HNRNPH2, HNRNPK, HNRNPL, HNRNPUL1, HOMER1, HOMER2, HOOK1, HOOK3, HOPX, HOXA10, HOXA9, HOXB4, HOXB6, HPCA, HPCAL1, HPCAL4, HPGDS, HPRT1, HPS1, HPS3, HPS4, HPS5, HPSE, HS3ST2, HSD17B1, HSD17B11, HSD17B8, HSD3B1, HSD3B7, HSFY2, HSP90AA1, HSP90AA2P, HSP90AB1, HSPA1A, HSPA1B, HSPA1L, HSPA2, HSPA4, HSPA8, HSPA9, HSPB1, HSPB2
HSPB8, HSPB9, HSPD1, HSPH1, HTRA2, HTT, HUNK, HUS1, HYCC1, HYCC2, HYOU1, IARS1, ICA1, ICAM1, ICE2, ID1, ID2, ID3, IDE, IDH1, IDO1, IER3, IFIH1, IFIT1, IFIT2, IFIT3, IFRD1, IFT122, IFT46, IFT88, IGBP1, IGF2BP1, IGF2BP2, IGF2BP3, IGFBP3, IGFBP5, IGFBP7, IGHMBP2, IGLL1, IGSF1, IKBKB, IKBKE, IKBKG, IKZF1, IKZF3, IL15, IL16, IL18, IL1A, IL1RN
IL2RA, ILF2, ILF3, ILK, ILKAP, IMP4, IMPA1, INMT, INPP4A, INPP4B, INPP5B, INPP5D, INPP5J, INPP5K, INTS11, INTS14, INTS2, INTS7, IP6K1, IPCEF1, IPMK, IPO11, IPO13, IPO4, IPO5, IPO8, IPO9, IQCE, IRAG2, IRAK1, IRAK1BP1, IRAK2, IREB2, IRF4, IRF5, IRF7, IRF8, IRF9, IRS2, IRX2, ISCA1, ISCU, ISG15, ISL1, ITGA1, ITGA11, ITGA2, ITGA3, ITGB1BP1, ITGB1BP2
ITGB3BP, ITGB5, ITK, ITPA, ITPKA, ITSN1, ITSN2, IVL, JAK1, JAK2, JARID2, JMJD7, JPT1, JPT2, KALRN, KANK1, KAT14, KAT5, KAZN, KBTBD4, KCNAB1, KCNAB2, KCNAB3, KCNIP1, KCNIP2, KCNIP3, KCNIP4, KCNJ16, KCNK1, KCNK4, KCNN3, KCNV1, KCTD11, KDM3B, KEAP1, KHDRBS1, KHK, KHSRP, KIAA1191, KIF11, KIF13B, KIF17, KIF1A, KIF1B, KIF20B, KIF21A, KIF23, KIF25, KIF2A, KIF2C
KIF3B, KIF5A, KIF5B, KIFAP3, KIFC3, KIN, KIRREL2, KLC1, KLC2, KLF4, KLHDC1, KLHDC2, KLHL1, KLHL25, KLHL4, KLHL41, KLK10, KLK6, KLK7, KLK9, KNTC1, KPNA1, KPNA5, KPNA6, KRAS, KRIT1, KRT10, KRT13, KRT15, KRT18, KRT19, KRT23, KRT3, KRT32, KRT35, KRT37, KRT38, KRT4, KRT8, KRT81, KRT83, KRT85, KSR1, KYAT1, L3MBTL2, LACTB, LALBA, LAMTOR3, LANCL2, LAP3
LATS1, LBH, LCK, LCP1, LCP2, LDAF1, LDB3, LDHB, LETMD1, LGALS1, LGALS2, LGALS3, LGALS4, LGALS8, LGALS9, LGALSL, LHB, LIG4, LIMK1, LIMK2, LIMS1, LLGL1, LMAN2, LMCD1, LMNA, LMO4, LMO7, LMOD1, LMOD3, LORICRIN, LOX, LOXL2, LPP, LRCH4, LRIG2, LRRC58, LRSAM1, LSM1, LSM3, LSM5, LSM6, LSM7, LSM8, LSP1, LTA, LTB, LY96, LYN, LYPLA1, LYSMD3
LYST, LZTS1, MAB21L2, MACF1, MAD1L1, MAD2L2, MADD, MAF, MAF1, MAGEA11, MAGEA4, MAGEC1, MAGED1, MAGI1, MAGI2, MAGOH, MALT1, MAMDC4, MAN2C1, MANF, MAOB, MAP1A, MAP1B, MAP1LC3A, MAP1LC3B, MAP2, MAP2K1, MAP2K2, MAP2K3, MAP2K4, MAP2K5, MAP2K6, MAP2K7, MAP3K14, MAP3K2, MAP3K20, MAP3K3, MAP3K5, MAP3K7, MAP3K7CL, MAP3K8, MAP4, MAP4K1, MAP4K2, MAP4K4, MAP4K5, MAP7, MAPK1, MAPK10, MAPK11
MAPK12, MAPK13, MAPK14, MAPK3, MAPK4, MAPK6, MAPK7, MAPK8, MAPK8IP1, MAPK8IP2, MAPK8IP3, MAPK9, MAPKAP1, MAPKAPK2, MAPKAPK3, MAPKAPK5, MAPT, MARCKS, MARK1, MARK2, MARK3, MARK4, MARS1, MAT1A, MAT2A, MAT2B, MATK, MAX, MAZ, MBIP, MBNL1, MBNL2, MBP, MCC, MCF2, MCL1, MCM10, MCM3AP, MCOLN3, MCTS1, MDFI, MDFIC, MDK, MDM2, MDM4, ME1, ME3, MED15, MED22, MED25
MEFV, MEN1, MEST, MEX3B, MFGE8, MFN1, MGMT, MIA2, MIB2, MID1, MID2, MIER1, MIF, MINK1, MINPP1, MIOS, MITF, MKKS, MKLN1, MKNK1, MKNK2, MLF1, MLLT10, MLX, MLXIPL, MME, MMP28, MMRN1, MNAT1, MOAP1, MOB1A, MOB1B, MOB2, MOB3A, MOCS3, MOK, MON1B, MORC1, MORN4, MOS, MOV10, MPG, MPHOSPH10, MPHOSPH8, MPHOSPH9, MPI, MPO, MPP1, MPP3, MPRIP
MRAP, MRAS, MRI1, MROH8, MRTFA, MRTFB, MS4A3, MSI1, MSI2, MSN, MSRA, MSTO1, MT1A, MT1X, MT3, MT4, MTA1, MTA3, MTAP, MTCP1, MTF1, MTFR1L, MTHFD1, MTM1, MTMR1, MTMR10, MTMR12, MTMR14, MTMR2, MTMR3, MTMR6, MTMR7, MTOR, MTPN, MTR, MTRR, MTSS1, MTTP, MUC1, MUC6, MVP, MX1, MX2, MYBPC1, MYBPC2, MYBPC3, MYC, MYCBP, MYCBPAP, MYD88
MYH10, MYH11, MYH13, MYH2, MYH6, MYH9, MYL12B, MYL4, MYL6, MYLIP, MYLK, MYO10, MYO16, MYO18A, MYO18B, MYO1A, MYO1B, MYO1C, MYO1D, MYO1E, MYO1F, MYO3A, MYO5A, MYO5B, MYO6, MYO7B, MYO9A, MYO9B, MYOD1, MYOM2, MYT1, MYZAP, N4BP2, N4BP3, NAA10, NAA15, NAA20, NAAA, NACA4P, NAE1, NAIP, NANOS1, NAP1L1, NAP1L2, NAP1L4, NAPA, NAPG, NARS1, NASP, NAT1
NAT2, NAT9, NBEA, NBL1, NBPF3, NBR1, NCALD, NCAPD2, NCAPG, NCAPH, NCDN, NCF1, NCF2, NCF4, NCK2, NCKAP1, NCL, NCOA3, NCOA7, NCS1, NDE1, NDN, NDRG1, NDRG2, NDRG3, NDRG4, NDUFC2, NEB, NECAB3, NECAP2, NEDD4, NEDD8, NEDD9, NEFH, NEFL, NEFM, NEIL2, NEK3, NEK6, NEK7, NEK8, NEK9, NELFB, NES, NET1, NEU1, NEURL1, NEURL2, NF2, NFAT5
NFATC1, NFATC2, NFATC3, NFATC4, NFKB1, NFKBIA, NFKBIB, NFKBIE, NFS1, NFX1, NFYC, NGB, NGRN, NHERF2, NIT2, NKX2-1, NKX2-2, NLK, NLN, NLRC3, NLRC4, NLRP1, NLRP2, NLRP3, NLRP6, NME1, NME2, NME3, NME5, NME8, NMNAT2, NMNAT3, NMRK2, NMT2, NNMT, NOD1, NOLC1, NOP2, NOS1AP, NOS2, NOS3, NOSTRIN, NOVA1, NOX1, NPC1, NPC2, NPEPPS, NPEPPSL1, NPHP1, NPM1
NPM2, NPRL2, NPTX1, NQO1, NQO2, NR1I2, NR3C1, NR4A1, NR4A2, NR6A1, NRAP, NRBF2, NRBP1, NREP, NRG1, NRGN, NRIP1, NRIP2, NRK, NRL, NSD2, NSF, NSFL1C, NSG1, NSMAF, NSMCE3, NSUN2, NT5C1A, NT5C1B, NT5C2, NT5C3A, NT5DC1, NT5M, NTAN1, NTHL1, NUBP2, NUCB2, NUCKS1, NUDC, NUDCD2, NUDT1, NUDT11, NUDT12, NUDT14, NUDT2, NUDT6, NUDT9, NUF2, NUFIP1, NUMBL
NUP155, NUP43, NUP50, NUP54, NUP58, NUP98, NUSAP1, NUTF2, NXF3, NXN, OAS1, OAS2, OAS3, OASL, OAZ1, OBI1, OCM, OCM2, OCRL, ODAD4, ODF1, ODF2, OGG1, OGT, OIT3, OLA1, OLIG1, OLIG2, OMA1, OPHN1, OPLAH, OPTN, ORC1, ORC3, ORC6, OSBP2, OSBPL10, OSBPL1A, OSBPL3, OSBPL5, OSBPL6, OSBPL7, OSBPL9, OSGIN2, OSTM1, OTC, OTOF, OTP, OTUD7B, OTX1
OXA1L, OXR1, OXSR1, OXT, PABPC3, PABPC5, PACS1, PACSIN1, PACSIN2, PADI1, PADI2, PAEP, PAFAH1B1, PAFAH2, PAG1, PAGE1, PAGE4, PAIP1, PAIP2, PAK1, PAK1IP1, PAK3, PAK6, PALLD, PALS1, PAN3, PANK1, PANK2, PANK3, PAPOLA, PAPOLB, PAPPA, PAPSS2, PARD3, PARD6A, PARD6B, PARD6G, PARG, PARK7, PARN, PARP8, PARVB, PATL1, PAWR, PAX6, PBK, PBRM1, PCBD1, PCBD2, PCBP1
PCBP2, PCBP3, PCBP4, PCGF6, PCK1, PCM1, PCMT1, PCNT, PCNX4, PCP2, PCSK2, PCSK4, PCYT1B, PDC, PDCD11, PDCD2, PDCD5, PDCD6, PDCD6IP, PDCL, PDCL3, PDE10A, PDE11A, PDE1A, PDE4A, PDE4B, PDE4D, PDE4DIP, PDE5A, PDE6G, PDE7A, PDE7B, PDE8A, PDE8B, PDGFB, PDHB, PDLIM4, PDLIM5, PDPK1, PDRG1, PDXK, PDZD2, PEA15, PEBP1, PEBP4, PEG10, PENK, PER1, PER3, PEX1
PEX19, PEX5, PEX5L, PEX6, PFDN4, PFDN5, PFKFB1, PFKL, PFN1, PFN2, PGAM1, PGAM2, PGD, PGK1, PGPEP1, PHACTR1, PHACTR3, PHB1, PHF19, PHKG1, PHKG2, PHLDA1, PHLDA2, PHLPP1, PHLPP2, PHPT1, PHYHIP, PHYHIPL, PI4K2B, PI4KA, PI4KB, PIAS1, PICALM, PICK1, PIDD1, PIGH, PIK3AP1, PIK3CG, PIK3R1, PIKFYVE, PIM3, PIN1, PIN4, PINX1, PIP5K1A, PIP5K1C, PITPNA, PITPNB, PITPNC1, PIWIL2
PJA1, PKIA, PKM, PKN1, PKN2, PKNOX1, PKNOX2, PKP4, PLA2G1B, PLA2G4B, PLA2G5, PLA2G6, PLA2G7, PLAA, PLAU, PLCB1, PLCB2, PLCB3, PLCD1, PLCD3, PLCD4, PLCE1, PLCG1, PLCG2, PLCL2, PLCZ1, PLD2, PLEC, PLEKHA1, PLEKHA2, PLEKHA3, PLEKHH2, PLIN3, PLK1, PLK2, PLK3, PLK4, PLPBP, PLXNB3, PMEL, PMEPA1, PML, PMM1, PMM2, PMP2, PMS2, PMS2CL, PNMA1, PNMA2, PNMA3
PNMA8A, PNP, PNPLA2, PNPLA3, POFUT2, POLA1, POLI, POLR2M, POP5, POU3F1, PPA1, PPARA, PPARG, PPBP, PPFIA1, PPFIA2, PPFIA3, PPFIA4, PPFIBP1, PPHLN1, PPIC, PPIH, PPIL1, PPIL2, PPIL3, PPL, PPM1A, PPM1B, PPM1F, PPP1CB, PPP1CC, PPP1R12B, PPP1R13B, PPP1R14B, PPP1R14C, PPP1R3D, PPP1R7, PPP1R8, PPP1R9A, PPP1R9B, PPP2CA, PPP2CB, PPP2R1B, PPP2R2A, PPP2R2B, PPP2R2C, PPP2R2D, PPP2R5A, PPP2R5B, PPP2R5D
PPP2R5E, PPP3CA, PPP3CB, PPP4C, PPP4R2, PPP4R3A, PPP5C, PPP6R1, PPP6R3, PQBP1, PRC1, PRDM2, PRDX1, PRDX2, PRDX4, PRDX5, PRDX6, PREP, PREX1, PREX2, PRICKLE1, PRICKLE2, PRKAA1, PRKAA2, PRKAB2, PRKACA, PRKAR1A, PRKAR1B, PRKAR2A, PRKAR2B, PRKCA, PRKCB, PRKCD, PRKCE, PRKCG, PRKCH, PRKCI, PRKCQ, PRKCZ, PRKD1, PRKD2, PRKD3, PRKDC, PRKG1, PRKN, PRKRA, PRKRIP1, PRKX, PRMT1, PRMT3
PRMT5, PRPF4, PRPH, PRPS2, PRPSAP1, PRR13, PRRC2A, PRRC2C, PRSS16, PRSS21, PRSS27, PRTN3, PRUNE2, PSD2, PSEN1, PSIP1, PSMA1, PSMA2, PSMA3, PSMA4, PSMA5, PSMA6, PSMA7, PSMA8, PSMB2, PSMB3, PSMB5, PSMB7, PSMB8, PSMB9, PSMC1, PSMC5, PSMC6, PSMD10, PSMD11, PSMD12, PSMD13, PSMD14, PSMD2, PSMD4, PSMD5, PSMD8, PSMD9, PSME1, PSME2, PSME3, PSPH, PSRC1, PSTPIP1, PTBP1
PTEN, PTF1A, PTGER4, PTGES2, PTGES3, PTGS2, PTHLH, PTK2, PTK2B, PTK6, PTP4A1, PTP4A2, PTP4A3, PTPA, PTPN1, PTPN11, PTPN12, PTPN13, PTPN14, PTPN18, PTPN2, PTPN21, PTPN22, PTPN3, PTPN4, PTPN5, PTPN6, PTPN7, PTPN9, PTPRE, PTRH2, PTS, PTTG1IP, PUM1, PUM2, PUS1, PVALB, PYCARD, PYCR1, PYGB, QDPR, QKI, QSOX2, RAB11FIP1, RAB11FIP2, RAB11FIP3, RAB14, RAB17, RAB18, RAB1A
RAB23, RAB27B, RAB2A, RAB35, RAB39B, RAB3B, RAB3D, RAB3GAP2, RAB3IP, RAB4A, RAB5A, RAB5B, RAB5C, RAB8A, RAB8B, RAB9A, RABEP1, RABEP2, RABEPK, RABGAP1, RABGGTA, RAC1, RACK1, RAD1, RAD17, RAD21, RAD23B, RAD51B, RAD52, RADIL, RAE1, RAF1, RAI14, RALA, RALB, RALGAPA1, RALGAPA2, RALGDS, RALGPS2, RAMP2, RAMP3, RAN, RANBP1, RANBP2, RANBP3, RANBP6, RANBP9, RANGAP1, RANGRF, RAP1A
RAP1B, RAP1GAP, RAPGEF1, RAPGEF3, RAPGEF4, RAPSN, RARB, RARS1, RASA1, RASA4, RASGRF1, RASGRF2, RASGRP2, RASGRP3, RASGRP4, RASIP1, RASL10A, RASSF1, RBAK, RBBP6, RBBP8, RBCK1, RBFOX1, RBL1, RBM15, RBMS3, RBMY1A1, RBMY1C, RBMY1F, RBP1, RBP2, RBP4, RBX1, RC3H1, RCAN1, RCBTB1, RCC1L, RCHY1, RCVRN, RDX, RECK, RECQL5, REG3A, REL, RELB, RENBP, RERE, RERG, RETN, RFK
RFXANK, RGCC, RGL4, RGN, RGS10, RGS11, RGS14, RGS16, RGS3, RGS4, RGS5, RGS6, RGS7, RHOA, RHOBTB2, RHOC, RHOF, RHOQ, RHOT1, RHOU, RIC8A, RIGI, RIN1, RIN2, RIPK1, RIPK2, RIPK3, RIPK4, RIT2, RLBP1, RLN2, RNASE2, RNASE3, RNASEL, RNASET2, RND2, RNF11, RNF112, RNF114, RNF115, RNF123, RNF14, RNF144B, RNF146, RNF2, RNF208, RNF216, RNF25, RNF32, RNF34
RNF39, RNF4, RNF7, RNH1, RNMT, RO60, ROCK1, ROGDI, ROR1, RPA3, RPAIN, RPE, RPGRIP1, RPH3AL, RPL10, RPL10A, RPL22, RPL23A, RPL3, RPL36A, RPL7, RPLP0, RPLP1, RPLP2, RPS14, RPS27, RPS27A, RPS3, RPS3A, RPS6KA2, RPS6KA3, RPS6KA5, RPS6KB1, RPS6KB2, RPS6KC1, RPSA, RPTOR, RRAGA, RRAGB, RRAGC, RRAGD, RRAS2, RREB1, RRM1, RRM2, RRM2B, RSAD2, RSL24D1, RSPH1, RSPH6A
RTCA, RTKN, RTL6, RUFY1, RUNX1T1, RUSC1, RUVBL2, RWDD3, S100A1, S100A10, S100A12, S100A13, S100A14, S100A2, S100A3, S100A6, S100A7, S100A8, S100B, S100P, S1PR3, SAFB2, SAG, SALL1, SAMSN1, SARG, SARS1, SART1, SAT1, SBF1, SBF2, SCAMP1, SCAMP2, SCAMP3, SCAMP5, SCAND3, SCARA3, SCEL, SCGN, SCIN, SCNN1G, SCP2, SCRIB, SCRN1, SCRT1, SCUBE1, SDCBP, SDCBP2, SDCCAG8, SDS
SEC13, SEC14L2, SEC14L3, SEC14L4, SEC23A, SEC23B, SEC23IP, SEC24B, SEC24C, SEC24D, SEC31A, SELENBP1, SEM1, SEMG1, SEMG2, SENP1, SENP2, SENP6, SENP7, SENP8, SEPTIN1, SEPTIN10, SEPTIN2, SEPTIN3, SEPTIN4, SEPTIN5, SERBP1, SERPINA1, SERPINA3, SERPINB1, SERPINB10, SERPINB12, SERPINB13, SERPINB2, SERPINB3, SERPINB4, SERPINB5, SERPINB6, SERPINB7, SERPINB8, SERTAD1, SERTAD2, SESN2, SET, SETBP1, SFN, SGCB, SGCD, SGIP1, SGK1
SGTA, SH2D1B, SH2D2A, SH2D5, SH3BGRL3, SH3BP2, SH3GL1, SH3GL2, SH3KBP1, SHANK2, SHB, SHC1, SHMT1, SHOC2, SHOX, SHPK, SHROOM3, SIAH2, SIK1, SIK2, SIM2, SIN3A, SINHCAF, SIPA1, SIRT1, SIRT2, SIRT3, SIVA1, SIX4, SIX5, SKAP1, SKAP2, SKI, SKIC2, SKP1, SLA, SLA2, SLBP, SLC10A2, SLC14A2, SLC1A1, SLC25A24, SLC25A47, SLC26A8, SLC26A9, SLC2A12, SLC2A4RG, SLC30A4, SLC30A9, SLC32A1
SLC6A3, SLC6A4, SLC8B1, SLF1, SLFN13, SLK, SMAD1, SMAD2, SMAD3, SMAD4, SMAD5, SMAD6, SMAD7, SMAD9, SMC4, SMC6, SMG1, SMG9, SMN1, SMOX, SMPX, SMU1, SMURF1, SMURF2, SNAI1, SNAP23, SNAP25, SNAP29, SNAP91, SNAPIN, SNCAIP, SNCB, SNF8, SNN, SNRPB, SNRPB2, SNRPD1, SNRPF, SNTA1, SNTB1, SNTB2, SNTG1, SNTG2, SNUPN, SNX1, SNX10, SNX12, SNX15, SNX17, SNX2
SNX3, SNX4, SNX5, SNX6, SNX7, SNX9, SOAT1, SOCS1, SOCS2, SOCS5, SOCS7, SOD1, SORBS2, SORBS3, SORD, SOS2, SOX13, SPAG1, SPAG16, SPAG5, SPAG6, SPAG9, SPAST, SPATA2, SPATA6, SPATA7, SPATC1L, SPATS2, SPATS2L, SPEF1, SPEN, SPG21, SPIN1, SPIN2A, SPIN2B, SPINK4, SPNS1, SPRR1A, SPRR1B, SPRR3, SPRR4, SPRY2, SPRY3, SPTBN4, SRC, SRGN, SRI, SRM, SRP14, SRP19
SRP68, SRP72, SRPK1, SRPK2, SRPX2, SRR, SRSF1, SRY, SS18L1, SSBP2, SSH1, SSH2, SSH3, SSR4, SSX2IP, ST13P4, STAM, STAM2, STAMBP, STAMBPL1, STAP2, STARD3, STARD5, STARD6, STAT1, STAT2, STAT3, STAT4, STAT5A, STAT5B, STAT6, STAU1, STAU2, STC1, STK11, STK24, STK26, STK3, STK35, STK39, STK4, STMN1, STOM, STON1, STON2, STRADA, STRADB, STRAP, STRN3, STRN4
STUB1, STX16, STX7, STX8, STXBP1, STXBP2, STXBP5, STXBP6, SUB1, SUFU, SULF1, SULT1A1, SULT1A2, SULT1B1, SULT1C2, SULT1C3, SULT1E1, SULT2A1, SULT4A1, SUMF2, SUMO1, SUMO2, SURF4, SURF6, SVIL, SWAP70, SYK, SYMPK, SYN1, SYN3, SYNCRIP, SYNE1, SYNE2, SYNJ1, SYNJ2, SYNJ2BP, SYNM, SYNPO, SYNPO2, SYNRG, SYPL1, SYS1, SYT11, SYT5, SYT7, TAB1, TAB2, TACC1, TACC2, TACC3
TADA3, TAGLN3, TANK, TAP1, TAP2, TARBP2, TARS1, TAX1BP1, TAX1BP3, TBCB, TBCE, TBPL1, TBPL2, TBX20, TBXAS1, TCAP, TCF12, TCL1A, TCOF1, TCP1, TDRD3, TDRD7, TEC, TELO2, TERF1, TERT, TESK1, TESK2, TESMIN, TFF1, TFF2, TFG, TFIP11, TGFA, TGFBI, TGFBR2, TGFBR3, TGM1, TGM2, TGM3, TGM5, TGS1, TH, THOC5, THOP1, THRA, THRB, THRSP, TIA1, TIAL1
TIAM1, TIFA, TIGAR, TIMP4, TIRAP, TJP1, TJP2, TJP3, TKT, TKTL1, TKTL2, TLCD4, TLE1, TLE2, TLR1, TLX2, TMEM50A, TMEM8B, TMEM9, TMIGD3, TMOD1, TMOD2, TMOD3, TMPRSS11D, TMPRSS3, TMSB15A, TMSB15B, TMSB4X, TMSB4Y, TNFAIP3, TNFRSF10C, TNFRSF10D, TNFRSF11A, TNFRSF6B, TNFRSF8, TNFSF14, TNIK, TNIP2, TNK1, TNK2, TNKS, TNNI1, TNNI2, TNNT1, TNNT2, TNPO1, TNPO2, TNPO3, TNRC6A, TOB1
TOB2, TOLLIP, TOM1, TOM1L1, TOMM34, TOMM40L, TOP1, TOP2A, TOP2B, TOP3A, TOR1A, TP53, TP53BP1, TP53BP2, TP53I3, TP53TG3E, TPI1, TPM1, TPM3, TPMT, TPP2, TPR, TPRKB, TPSAB1, TPT1, TPTE2, TRADD, TRAF3, TRAF3IP2, TRAF4, TRAF6, TRAF7, TRAIP, TRAPPC11, TRAPPC14, TRAPPC4, TRAPPC8, TREX2, TRIB1, TRIM13, TRIM14, TRIM16, TRIM21, TRIM22, TRIM23, TRIM24, TRIM25, TRIM27, TRIM3, TRIM35
TRIM36, TRIM37, TRIM41, TRIM44, TRIM5, TRIM54, TRIM55, TRIM68, TRIM69, TRIM7, TRIM9, TRIO, TRIP4, TRIP6, TRNT1, TRPC4AP, TRPM1, TRPM3, TRPM7, TSC1, TSC2, TSC22D1, TSC22D3, TSG101, TSN, TSNAX, TSPY1, TSPYL1, TSPYL2, TST, TTC23L, TTLL13, TTPA, TUB, TUBA1B, TUBA3C, TUBA4A, TUBB3, TUBB4B, TUBD1, TUBGCP2, TUFT1, TULP1, TULP4, TUT7, TWF1, TWF2, TXLNA, TXLNB, TXN
TXNDC17, TXNDC2, TXNIP, TXNL1, TYK2, TYMP, TYMS, TYROBP, U2AF1, U2AF2, UACA, UBA1, UBA2, UBA3, UBA5, UBA52, UBA6, UBA7, UBAP1, UBASH3A, UBB, UBC, UBD, UBE2A, UBE2B, UBE2D2, UBE2D3, UBE2E1, UBE2G1, UBE2G2, UBE2I, UBE2K, UBE2L3, UBE2V1, UBE2V2, UBE3A, UBIAD1, UBL3, UBL4A, UBL5, UBN1, UBQLN1, UBQLN2, UBR4, UBXN11, UCHL1, UCHL3, UCK2, UFD1, UGP2
UHMK1, ULK2, UMODL1, UNC119, UPB1, UPF1, UPF2, UPF3A, UPF3B, UPP1, UQCC1, URGCP, URI1, USH1C, USH1G, USO1, USP16, USP24, USP25, USP33, USP4, USP6NL, USP9X, UTP11, UTP15, VAMP1, VASP, VAV1, VAV2, VAV3, VBP1, VCL, VCP, VCPIP1, VCX3A, VDR, VGLL4, VHL, VIL1, VIP, VMAC, VPS11, VPS13D, VPS16, VPS18, VPS26A, VPS28, VPS29, VPS33A, VPS35
VPS36, VPS37A, VPS39, VPS41, VPS4B, VPS52, VSNL1, VWA5B2, VWF, WARS1, WARS2, WAS, WASF1, WASF2, WASF3, WASL, WDFY3, WDR1, WDR24, WDR33, WDR37, WDR44, WDR48, WDR5, WDR91, WEE1, WHRN, WIPF1, WIPI2, WNK1, WNK4, WSB1, WT1, WWOX, WWTR1, XBP1, XDH, XIAP, XPNPEP1, XPNPEP2, XPO4, XPO6, XPO7, XPOT, XRCC5, XRCC6, XRRA1, YAP1, YARS1, YBX3
YES1, YKT6, YLPM1, YME1L1, YTHDC1, YTHDF3, YWHAB, YWHAE, YWHAG, YWHAH, YWHAQ, YWHAZ, YY1AP1, ZAP70, ZAR1, ZBTB17, ZBTB7A, ZC3HAV1, ZCCHC17, ZCCHC2, ZDHHC17, ZFAND6, ZFP36, ZFP36L1, ZFP36L2, ZFYVE9, ZHX3, ZIC2, ZIC4, ZMAT3, ZMIZ2, ZMYM3, ZMYND10, ZMYND12, ZNF280D, ZNF34, ZNF398, ZNF410, ZNF622, ZNF853, ZNRF4, ZP4, ZPR1, ZRANB1, ZRANB2, ZW10, ZWINT

Category: cytoplasm